Biotin biosynthesis in Prochlorococcus marinus (strain MIT 9312)

Class: Cofactor biosynthesis

Sub-pathway: biotin from 7,8-diaminononanoate
Step 2 of 2: Biotin synthase, gene bioB (PMT9312_1104), UniProt Q31AD2, EC 2.8.1.6
  (4R,5S)-dethiobiotin + (sulfur carrier)-SH + 2 reduced [2Fe-2S]-[ferredoxin] + 2 S-adenosyl-L-methionine = (sulfur carrier)-H + biotin + 2 5'-deoxyadenosine + 2 L-methionine + 2 oxidized [2Fe-2S]-[ferredoxin] [RHEA:22060]
  Cofactors: [4Fe-4S] cluster, [2Fe-2S] cluster
  Evidence for the pathway: by sequence model
